The extracytoplasmic stress response is controlled by partially overlapping pathways
The response to extracytoplasmic stress in Escherichia coli is controlled by partially overlapping pathways. Lynn Connolly, et al. Genes Dev. 1997 Aug 1;11(15):2012-2021. PMC316410, F5

The extracytoplasmic stress response is controlled by partially overlapping pathways. The Cpx pathway controls the expression of several resident periplasmic folding proteins (DegP, PpiA, and DsbA) in response to overproduction of the outer membrane lipoprotein NlpE, and perhaps structural or physical alterations in the envelope induced by changes in pH or lipid composition. The alternate σ-factor σE controls the expression of degP, rpoH, rpoE, fkpA, and several other unidentified genes in response to the accumulation of misfolded OMP precursors in the periplasmic space. (See Discussion for further details).
